Smpd1 (MGI:MGI:98325)
Organism: Mus musculus
Type: Gene Ontology causal activity model

Annotated activities:
- Smpd1 has acid sphingomyelin phosphodiesterase activity [PMID 16025116]
- Smpd1 acts causally upstream of or within ceramide metabolic process [PMID 23046545]
- Smpd1 acts causally upstream of or within sphingomyelin catabolic process [PMID 23973266]
- Smpd1 acts causally upstream of or within cholesterol metabolic process [PMID 22383528]